Relations of Homo sapiens GAN in Comparative Toxicogenomics Database, through Pathway Commons
This database curates links between chemicals and genes. Its gene-to-gene pairs are inferred by rule, often only because both genes are linked to the same chemical, so the cited papers may not show a direct effect.

GAN has its state changed by AQP7 [PMID 11972053, 32406909]; AQP9 [PMID 11972053, 19341753, 32406909]; AS3MT [PMID 28537708, 32406909]; CTSL [PMID 23968587, 32406909]; GSTO1 [PMID 16930657, 32406909]; PNP [PMID 12928150, 19248796, 32406909]; SLCO1B1 [PMID 16479312, 32406909].
GAN is affected by T-2 toxin [PMID 34581912]; aflatoxin B1 [PMID 27153756]; arsenite(3-) [PMID 32406909]; copper(II) sulfate [PMID 19549813]; cyclosporin A [PMID 25562108]; doxorubicin [PMID 29803840]; nickel sulfate [PMID 22714537]; perfluorooctanoic acid [PMID 36326898]; potassium chromate [PMID 22714537]; quercetin [PMID 21632981]; resorcinol [PMID 22623647]; sodium arsenite [PMID 22714537]; sunitinib [PMID 31533062]; urethane [PMID 28818685]; valproic acid [PMID 23179753].
GAN is in a complex with G3BP1.